A drug group

## Class
* Antibacterial

This drug group is Second-generation cephalosporin.
KEGG drug group DG01775

## Members
* Cefoxitin
* D02345  Cefoxitin (USAN/INN)
* D00913  Cefoxitin sodium (JAN/USP)  <US>
* Cefuroxime
* D00262  Cefuroxime (USAN/INN)
* D00914  Cefuroxime axetil (JP19/USP/INN)  <JP/US>
* D00915  Cefuroxime sodium (JAN/USP)  <US>
* D03431  Cefuroxime pivoxetil (USAN)
* Cefamandole
* D02344  Cefamandole (USAN/INN)
* D00909  Cefamandole nafate (USP)
* D02191  Cefamandole sodium (JAN)
* Cefaclor
* D00256  Cefaclor (JP19)  <JP>
* D02352  Cefaclor (USP)  <US>
* Cefotetan
* D00260  Cefotetan (JP19/USP/INN)
* D02228  Cefotetan disodium (USP); Cefotetan sodium (JAN)  <US>
* Cefonicid
* D07644  Cefonicid (INN)
* D00912  Cefonicid sodium (USP)
* D03426  Cefonicid monosodium (USAN)
* Cefotiam
* D07648  Cefotiam (INN)
* D01415  Cefotiam hexetil hydrochloride (JP19)
* D01819  Cefotiam hydrochloride (JP19/USP)  <JP>
* Loracarbef
* D08143  Loracarbef (INN)
* D00916  Loracarbef (USP)
* Cefmetazole
* D00910  Cefmetazole (USP/INN)
* D00911  Cefmetazole sodium (JP19/USP)  <JP>
* Cefprozil
* D07651  Cefprozil (INN)
* D00261  Cefprozil (USP)  <US>
* D00259  Ceforanide (USP/INN)
* Cefminox
* D07642  Cefminox (INN)
* D01909  Cefminox sodium hydrate (JP19)  <JP>
* Cefbuperazone
* D03423  Cefbuperazone (USAN/INN)
* D01736  Cefbuperazone sodium (JP19)
* Flomoxef
* D07963  Flomoxef (INN)
* D01473  Flomoxef sodium (JP19)  <JP>

## Comment
* ATC code: J01DC
